Reaction: cis-keto1-trehalose-monomyclolate (MNXM11108) + phosphate (MNXM9) = cis-keto1-trehalose-monomyclolate-phosphate (MNXM11109) + H2O (WATER)
Not balanced or not checked.

The same reaction in each source database:
- ModelSEED: H2O + cis-keto1-trehalose-monomyclolate-phosphate = Phosphate + H+ + cis-keto1-trehalose-monomyclolate

Names: trehalose-monomycolate-phosphatase; TMMP4

Source identifiers: ModelSEED rxn13552
MetaNetX MNXR137593
